Organism: Mus musculus
Source: TRRUST v2
Content: regulatory links found by sentence-based text mining and checked by hand

Activated targets (3):
- Fgf10 (fibroblast growth factor 10): PMID 25109552
- Tert (telomerase reverse transcriptase): PMID 14678994
- Upp1 (uridine phosphorylase 1): PMID 16537893

Transcription factor: Ewsr1 (Ewing sarcoma breakpoint region 1)
